MNXR204750: reaction in the MetaNetX namespace

Reaction: NADH + acetyl-CoA + FADH2 + (7Z)-tetradec-7-enoyl-CoA = FAD + (9Z)-hexadecenoyl-CoA + H(+) + CoA + NAD(+) + H2O
Mass and charge balanced.
Compounds:
- NADH (MNXM10; chebi:57945), C21H27N7O14P2, charge -2, SMILES NC(=O)C1=CN([C@@H]2O[C@H](COP(=O)([O-])OP(=O)([O-])OC[C@H]3O[C@@H](N4C=NC5=C4N=CN=C5N)[C@H](O)[C@@H]3O)[C@@H](O)[C@H]2O)C=CC1
- acetyl-CoA (MNXM1104266; chebi:57288), C23H34N7O17P3S, charge -4, SMILES CC(=O)SCCNC(=O)CCNC(=O)[C@H](O)C(C)(C)COP(=O)([O-])OP(=O)([O-])OC[C@H]1O[C@@H](N2C=NC3=C2N=CN=C3N)[C@H](O)[C@@H]1OP(=O)([O-])[O-]
- FADH2 (MNXM1105762; chebi:58307), C27H33N9O15P2, charge -2, SMILES CC1=CC2=C(C=C1C)N(C[C@H](O)[C@H](O)[C@H](O)COP(=O)([O-])OP(=O)([O-])OC[C@H]1O[C@@H](N3C=NC4=C3N=CN=C4N)[C@H](O)[C@@H]1O)C1=C(N2)C(=O)NC(=O)N1
- (7Z)-tetradec-7-enoyl-CoA (MNXM1554245; hmdb:HMDB0301148), C35H60N7O17P3S, charge 0, SMILES CCCCCCC=CCCCCCC(=O)SCCNC(=O)CCNC(=O)C(O)C(C)(C)COP(=O)(O)OP(=O)(O)OCC1OC(N2C=NC3=C(N)N=CN=C32)C(O)C1OP(=O)(O)O
- FAD (MNXM1364149; chebi:57692), C27H33N9O15P2, charge 0, SMILES CC1=CC2=C(C=C1C)N(C[C@H](O)[C@H](O)[C@H](O)COP(=O)(O)OP(=O)(O)OC[C@H]1O[C@@H](N3C=NC4=C3N=CN=C4N)[C@H](O)[C@@H]1O)C1=NC(=O)NC(=O)C1=N2
- (9Z)-hexadecenoyl-CoA (MNXM1364251; chebi:61540), C37H60N7O17P3S, charge -4, SMILES CCCCCC/C=C\CCCCCCCC(=O)SCCNC(=O)CCNC(=O)[C@H](O)C(C)(C)COP(=O)([O-])OP(=O)([O-])OC[C@H]1O[C@@H](N2C=NC3=C2N=CN=C3N)[C@H](O)[C@@H]1OP(=O)([O-])[O-]
- H(+) (MNXM1; mnx:PROTON), H, charge 1, SMILES [H+]
- CoA (MNXM727276; chebi:57287), C21H32N7O16P3S, charge -4, SMILES CC(C)(COP(=O)([O-])OP(=O)([O-])OC[C@H]1O[C@@H](N2C=NC3=C2N=CN=C3N)[C@H](O)[C@@H]1OP(=O)([O-])[O-])[C@@H](O)C(=O)NCCC(=O)NCCS
- NAD(+) (MNXM8; chebi:57540), C21H26N7O14P2, charge -1, SMILES NC(=O)C1=CC=C[N+]([C@@H]2O[C@H](COP(=O)([O-])OP(=O)([O-])OC[C@H]3O[C@@H](N4C=NC5=C4N=CN=C5N)[C@H](O)[C@@H]3O)[C@@H](O)[C@H]2O)=C1
- H2O (WATER; mnx:WATER), H2O, charge 0, SMILES [H]O[H]

The same reaction in each source database:
- VMH FAOXC161C141m: Water + Nicotinamide adenine dinucleotide + Coenzyme A + Flavin adenine dinucleotide oxidized + Hexadecenoyl-CoA (n-C16:1CoA) => h + Nicotinamide adenine dinucleotide - reduced + Acetyl-CoA + Flavin adenine dinucleotide reduced + 7-tetradecenoylcoa
